# PGS1 (CDP-diacylglycerol--glycerol-3-phosphate 3-phosphatidyltransferase, mitochondrial, Q9Z2Z7), Cricetulus griseus

Lipid metabolism enzyme curated in SwissLipids (SLP:000000226). Curated reactions: 1.

1. a CDP-diacylglycerol + sn-glycerol 3-phosphate => CMP(2-) + H+ + 1,2-diacyl-sn-glycero-3-phospho-(1'-sn-glycerol-3'-phosphate) (RHEA:12594)